pomalidomide
Homo sapiens, Comparative Toxicogenomics Database, MeSH C467566

Pomalidomide results in decreased expression of mRNA:
- GATA1, GATA2, GFI1B, JUND, KLF1, LMO2, NFE2 (PMID 15292067)
- FGFR1 (PMID 30834740)

Pomalidomide results in increased expression of mRNA:
- CEBPA, CEBPD, CEBPE, GFI1, ID1, ID2, SPI1 (PMID 15292067)

Pomalidomide results in increased secretion of protein:
- CCL2, CSF3, IL10 (PMID 15292067)

Pomalidomide results in decreased secretion of protein:
- CSF2, IL13, IL5 (PMID 15292067)

Pomalidomide results in decreased expression of protein:
- GATA1 (PMID 15292067)
- SPI1 (PMID 16373662)

Pomalidomide affects the expression of mRNA:
- FGFR3 (PMID 30834740)

Interactions in context:
- pomalidomide inhibits the reaction [ARV-825 results in increased degradation of BRD4 protein] (PMID 26051217)
- [afuresertib co-treated with pomalidomide co-treated with Dexamethasone] results in increased cleavage of CASP3 protein (PMID 29928335)
- [afuresertib co-treated with pomalidomide co-treated with Dexamethasone] results in increased cleavage of CASP8 protein (PMID 29928335)
- CRBN results in increased susceptibility to pomalidomide (PMID 26186254)
- pomalidomide binds to [SALL4 protein binds to CRBN protein] (PMID 30067223)
- [pomalidomide co-treated with Dexamethasone co-treated with afuresertib] results in increased expression of CRBN protein (PMID 29928335)
- [pomalidomide co-treated with Dexamethasone] results in increased expression of CRBN protein (PMID 29928335)
- pomalidomide inhibits the reaction [CRBN protein binds to and results in increased ubiquitination of and results in increased degradation of MEIS2 protein] (PMID 25043012)
- CYP2C19 protein results in increased oxidation of pomalidomide (PMID 24350712)
- CYP2J2 protein results in increased oxidation of pomalidomide (PMID 24350712)
- CYP3A4 protein results in increased oxidation of pomalidomide (PMID 24350712)
- pomalidomide results in increased degradation of and results in decreased expression of DTWD1 protein (PMID 30067223)
- afuresertib promotes the reaction [[pomalidomide co-treated with Dexamethasone] results in decreased phosphorylation of EIF4EBP1 protein] (PMID 29928335)
- [pomalidomide co-treated with Dexamethasone] results in decreased phosphorylation of EIF4EBP1 protein (PMID 29928335)
- pomalidomide results in increased degradation of and results in decreased expression of FAM83F protein (PMID 30067223)
- afuresertib affects the reaction [[pomalidomide co-treated with Dexamethasone] affects the phosphorylation of FOXO1 protein] (PMID 29928335)
- [pomalidomide co-treated with Dexamethasone] affects the phosphorylation of FOXO1 protein (PMID 29928335)
- afuresertib promotes the reaction [[pomalidomide co-treated with Dexamethasone] results in decreased expression of IKZF1 protein] (PMID 29928335)
- [pomalidomide co-treated with Dexamethasone] results in decreased expression of IKZF1 protein (PMID 29928335)
- afuresertib promotes the reaction [[pomalidomide co-treated with Dexamethasone] results in decreased expression of IKZF3 protein] (PMID 29928335)
- [pomalidomide co-treated with Dexamethasone] results in decreased expression of IKZF3 protein (PMID 29928335)
- Go 6976 inhibits the reaction [pomalidomide promotes the reaction [[Tetradecanoylphorbol Acetate co-treated with Ionomycin] results in increased expression of IL2 protein]] (PMID 16241859)
- pomalidomide promotes the reaction [[Tetradecanoylphorbol Acetate co-treated with Ionomycin] results in increased expression of IL2 mRNA] (PMID 16241859)
- pomalidomide promotes the reaction [[Tetradecanoylphorbol Acetate co-treated with Ionomycin] results in increased expression of IL2 protein] (PMID 16241859)
- pomalidomide promotes the reaction [[Tetradecanoylphorbol Acetate co-treated with Ionomycin] results in increased secretion of IL2 protein] (PMID 16241859)
- rottlerin inhibits the reaction [pomalidomide promotes the reaction [[Tetradecanoylphorbol Acetate co-treated with Ionomycin] results in increased expression of IL2 protein]] (PMID 16241859)
- [pomalidomide co-treated with Dexamethasone co-treated with afuresertib] results in decreased expression of IRF4 protein (PMID 29928335)
- [pomalidomide co-treated with Dexamethasone] results in decreased expression of IRF4 protein (PMID 29928335)
- pomalidomide promotes the reaction [[Tetradecanoylphorbol Acetate co-treated with Ionomycin] results in increased activity of PRKCQ protein] (PMID 16241859)
- pomalidomide results in increased degradation of and results in decreased expression of RAB28 protein (PMID 30067223)
- pomalidomide results in increased degradation of and results in decreased expression of SALL4 protein (PMID 30067223)
- pomalidomide results in increased degradation of and results in decreased expression of WIZ protein (PMID 30067223)
- pomalidomide results in increased degradation of and results in decreased expression of ZBTB39 protein (PMID 30067223)
- pomalidomide results in increased degradation of and results in decreased expression of ZFP91 protein (PMID 30067223)
- pomalidomide results in increased degradation of and results in decreased expression of ZNF653 protein (PMID 30067223)

Effects on cell and tissue processes:
- [afuresertib co-treated with pomalidomide co-treated with Dexamethasone] results in increased apoptotic process, in Blood, Cell Line, Tumor (PMID 29928335)
- pomalidomide results in decreased cell growth, in Human Umbilical Vein Endothelial Cells, Cell Line (PMID 30834740)
- pomalidomide results in decreased cell growth, in MCF-7 Cells (PMID 30834740)
- pomalidomide results in decreased cell growth, in HeLa Cells (PMID 30834740)
- [pomalidomide results in decreased cell growth] which results in decreased expression of FGFR1 mRNA, in MCF-7 Cells (PMID 30834740)
- [pomalidomide results in decreased cell growth] which results in decreased expression of FGFR3 mRNA, in MCF-7 Cells (PMID 30834740)
- [pomalidomide results in decreased cell growth] which results in increased expression of FGFR1 mRNA, in HeLa Cells (PMID 30834740)
- [pomalidomide results in decreased cell growth] which results in increased expression of FGFR3 mRNA, in HeLa Cells (PMID 30834740)
- afuresertib promotes the reaction [[pomalidomide co-treated with Dexamethasone] results in decreased cellular metabolic process], in Blood, Cell Line, Tumor (PMID 29928335)
- [pomalidomide co-treated with Dexamethasone] promotes the reaction [afuresertib results in decreased cellular metabolic process], in Blood, Cell Line, Tumor (PMID 29928335)
- [pomalidomide co-treated with Dexamethasone] results in decreased cellular metabolic process, in Blood, Cell Line, Tumor (PMID 29928335)
- pomalidomide results in increased lymphocyte activation, in T-Lymphocytes (PMID 20307255)
- pomalidomide results in increased lymphocyte activation, in Killer Cells, Natural (PMID 20307255)
